CPT1B (Carnitine O-palmitoyltransferase 1, muscle isoform, Q92523), Homo sapiens

Lipid metabolism enzyme curated in SwissLipids (SLP:000001052). Curated reactions: 1.

- (R)-carnitine + hexadecanoyl-CoA => CoA + (S)-palmitoylcarnitine [RHEA:12662]